SERTAD2
Organism: Homo sapiens
Identifier: Q14140
Protein name: SERTA domain-containing protein 2

Regulation collected from pathway and interaction resources:
TRIM28 (Transcription intermediary factor 1-beta) acts on SERTAD2 [HPRD, PhosphoPoint; PMID 11331592]
AR (Androgen receptor) regulates transcription of SERTAD2 [HTRIdb; PMID 20610535]
FOXP3 (Forkhead box protein P3) regulates transcription of SERTAD2 [HTRIdb; PMID 20554955]

Intercellular roles and location: intracellular